difenoconazole
Oncorhynchus mykiss, Comparative Toxicogenomics Database, MeSH C115058

Difenoconazole results in decreased activity of protein:
- CYP19A1, CYP19A2 (PMID 17081805)
